EC 1.1.3.9: galactose oxidase (BRENDA) (part 2 of 5)
Application in Fusarium graminearum: analysis (galactose oxidase adsorbed on, and covalently bound to, silica carriers is used for analytical determinations of D-galactose and galactose-containing sugars. Using a flowing oxygen electrode of the Clark-type, sensor system for enzymatic analysis of water solutions of galactose-containing carbohydrates is made. Measurements are taken both in the pulse and continuous modes of a substrate flowing through a column with an immobilized biocatalyst) [Kondakova 2007]; synthesis (galactose oxidase (GaO) selectively oxidizes the primary hydroxyl of galactose to a carbonyl, facilitating targeted chemical derivatization of galactose-containing polysaccharides, leading to renewable polymers with tailored physical and chemical properties. Increased substrate binding impeded the action of GaO fusions on more concentrated preparations of galactomannan, galactoglucomannan, and galactoxyloglucan) [Mollerup 2016]; analysis (the enzyme can be useful in biosensors) [Parikka 2015]; degradation (the enzyme can be used for oxygen removal) [Parikka 2015]; energy production (the enzyme is useful in fuel cells and the usage of biofuel cell with glucose) [Parikka 2015]; synthesis (the enzyme can be used in the synthesis of small molecules, alcohols or amines, the production of H2O2 and reactive oxygen, and the production of O-glycosylated proteins) [Parikka 2015]; synthesis (Mn(OAc)3 functions as a suitable activator for several commercially available variants of GOase with a series of alcohol substrates. Use of the Mn(OAc)3 additive is also compatible with biocatalytic synthesis of islatravir and subsequent biocatalytic steps in the islatravir-forming cascade) [Johnson 2021]
Names used in Fusarium graminearum: GO [Gasparotto 2006]; galactose oxidase [Rogers 2008]; GAO [Mollerup 2016, Parikka 2015]; FgrGalOx [Yin 2015]; galactose 6-oxidase [Yin 2015]; GAOA (gene name, UniProt) [Yin 2015]; GOase (UniProt) [Yin 2015]; GAOA [Mattey 2019]; GOase [Mattey 2019]

Protein in Hypomyces rosellus: studied in [Whittaker 2001, Xu 2000, Whittaker 1998, Baron 1994, Ito 1994, Ito 1991, Van der Meer 1989, Lampio 1988, Mendonca 1988, Kelleher 1988, Bretting 1987, Driscoll 1987, Mendoca 1987, Kelleher 1986, Avigad 1985, Goudsmit 1984, Tressel 1982, Klibanov 1982, Gathmann 1981, Tressel 1980, Kwiatkowski 1977, Weiner 1977, Dahodwala 1976, Kosman 1974, Hamilton 1978]; studied in [Minasian 2004, Mazitsos 2002, Rokhsana 2006, Namdjou 2007, Abad 2009, Humphreys 2009, Rokhsana 2008, Rokhsana 2012, Kempner 2010, Cowley 2016, Yin 2020]; commercial preparation, 240 u/mg [Kitano 2002]; GAOA (P0CS93) (i.e. Fusarium graminearum) [Ikemoto 2014]
Reaction and mechanism in Hypomyces rosellus: D-galactose + O2 = D-galacto-hexodialdose + H2O2 (detailed mechanism, selective for pro-S hydrogen abstraction) [Minasian 2004]; D-galactose + O2 = D-galacto-hexodialdose + H2O2 (the active site consists of two one-electron redox units involving residues Y495, H496, H581, Y272, and W290, a Cu2+ ion, and a crosslinked Y272-C228 radical cofactor, which together are responsible for the catalytic activity, structure modelling) [Rokhsana 2006]
Natural substrates and products in Hypomyces rosellus: D-galactosylpyranoside + O2 -> D-galacto-hexodialdose + H2O2 [Whittaker 2001, Xu 2000, Baron 1994, Ito 1994, Ito 1991, Van der Meer 1989, Mendonca 1988, Kelleher 1988, Bretting 1987, Mendoca 1987, Gathmann 1981, Tressel 1980, Weiner 1977, Dahodwala 1976, Kosman 1974, Hamilton 1978]; 4-O-beta-D-glucopyranosyl-D-glucose + O2 -> 4-O-beta-D-glucopyranosyl-D-gluco-hexodialdose + H2O2 (very low activity) [Xu 2000]; 4-O-beta-D-glucopyranosyl-D-glucose + O2 -> 4-O-beta-D-glucopyranosyl-D-gluco-hexodialdose + H2O2 (i.e. D-cellobiose) [Xu 2000]; alpha-D-talose + O2 -> alpha-D-talo-hexodialdose + H2O2 (67% of the activity compared to D-galactose) [Xu 2000]; beta-D-lactose + O2 -> beta-D-lacto-hexodialdose + H2O2 (low activity) [Xu 2000, Mendoca 1987]; D-galactosamine + O2 -> ? + H2O2 (46% of the activity compared to D-galactose) [Xu 2000]; D-glucosylpyranoside + O2 -> D-gluco-hexodialdose + H2O2 (very low activity) [Xu 2000]; D-xylose + O2 -> ? + H2O2 (very low activity) [Xu 2000]; guar gum + O2 -> ? + H2O2 (significant activity) [Xu 2000]; maltose + O2 -> ? + H2O2 (very low activity) [Xu 2000]; raffinose + O2 -> ? + H2O2 (same activity as for D-galactose) [Xu 2000]; sucrose + O2 -> ? + H2O2 (very low activity) [Xu 2000]; ceramide dihexoside + O2 -> ? + H2O2 (higher activity than free substrate, very low activity as vesicle-bound substrate) [Lampio 1988]; ceramide trihexoside + O2 -> ? + H2O2 (vesicle-bound and free substrate) [Lampio 1988]; Forssman glycolipid + O2 -> ? + H2O2 (higher activity as vesicle-bound substrate, very low activity as free substrate) [Lampio 1988]; globoside + O2 -> ? + H2O2 (human and porcine globoside, vesicle-bound and free substrate, best substrate tested) [Lampio 1988]; 2-deoxy-D-galactose + O2 -> 2-deoxy-D-galacto-hexodialdose + H2O2 (52% of the activity compared to D-galactose) [Mendoca 1987]; beta-D-lactose + O2 -> beta-D-lacto-hexodialdose + H2O2 (high activity) [Mendoca 1987]; D-galactosamine + O2 -> ? + H2O2 [Mendoca 1987]; dihydroxyacetone + O2 -> 3-hydroxy-2-oxo-propionaldehyde + H2O2 (best substrate for both intra- and extracellular enzymes) [Mendoca 1987]; guaran + O2 -> ? + H2O2 (only intracellular enzyme) [Mendoca 1987]; melibiose + O2 -> ? + H2O2 [Mendoca 1987]; raffinose + O2 -> ? + H2O2 [Mendoca 1987]; stachyose + O2 -> ? + H2O2 (only intracellular enzyme) [Mendoca 1987]; 2 raffinose + 2 O2 -> 6''-aldehydoraffinose + 6''-carboxyraffinose + H2O2 + H2O (responsible for the conversion of galactosyl residues to the corresponding aldehydes and uronic acids) [Kelleher 1986]
Natural substrates and products in Hypomyces rosellus: fetuin + O2 -> ? + H2O2 (bovine fetuin, native or desialylated) [Avigad 1985]; mucin + O2 -> ? + H2O2 (bovine submaxillary mucin, native and desialylated) [Avigad 1985]; D-galactosylpyranoside + O2 -> D-galacto-hexodialdose + H2O2 (high degree of hexose specificity) [Tressel 1982]; galactolipid + O2 -> ? + H2O2 [Tressel 1982]; glycoprotein + O2 -> ? + H2O2 [Tressel 1982]; sphingoglycolipid + O2 -> ? + H2O2 [Tressel 1982]; Gal-beta-(1-3)-[Fuc-alpha-(1-2)]-GalNAcol + O2 -> ? + H2O2 (no oxidation of oligosaccharides containing N-acetylgalactosamine at the non-reducing end) [Gathmann 1981]; N-acetyl-D-galactosamine + O2 -> ? + H2O2 [Gathmann 1981]; D-galactose + O2 -> D-galacto-hexodialdose + H2O2 [Rokhsana 2012, Kempner 2010, Cowley 2016, Ikemoto 2014]; the oxidized form of the enzyme catalyzes the two-electron oxidation of a broad range of primary alcohols to corresponding aldehydes with the concomitant reduction of O2 to H2O2 [Rokhsana 2012]
Substrates and products in Hypomyces rosellus: 1-O-methyl-alpha-D-galactosylpyranoside + O2 -> 1-O-methyl-alpha-D-galacto-hexodialdose + H2O2 (unusually large kinetic isotope effect for oxidation of the alpha-deuterated alcohol) [Whittaker 2001]; 3-bromobenzyl alcohol + O2 -> 3-bromobenzaldehyde + H2O2 [Whittaker 2001]; 3-chlorobenzyl alcohol + O2 -> 3-chlorobenzaldehyde + H2O2 [Whittaker 2001]; 3-fluorobenzyl alcohol + O2 -> 3-fluorobenzaldehyde + H2O2 [Whittaker 2001]; 3-methoxybenzyl alcohol + O2 -> 3-methoxybenzaldehyde + H2O2 [Whittaker 2001]; 3-nitrobenzyl alcohol + O2 -> 3-nitrobenzaldehyde + H2O2 [Whittaker 2001]; 4-(methylthio)benzyl alcohol + O2 -> 4-(methylthio)benzaldehyde + H2O2 [Whittaker 2001]; 4-(trifluoromethyl)benzyl alcohol + O2 -> 4-(trifluoromethyl)benzaldehyde + H2O2 [Whittaker 2001]; 4-bromobenzyl alcohol + O2 -> 4-bromobenzaldehyde + H2O2 [Whittaker 2001]; 4-chlorobenzyl alcohol + O2 -> 4-chlorobenzaldehyde + H2O2 [Whittaker 2001]; 4-fluorobenzyl alcohol + O2 -> 4-fluorobenzaldehyde + H2O2 [Whittaker 2001]; 4-iodobenzyl alcohol + O2 -> 4-iodobenzaldehyde + H2O2 [Whittaker 2001]; 4-methoxybenzyl alcohol + O2 -> 4-methoxybenzaldehyde + H2O2 [Whittaker 2001]; 4-methylbenzyl alcohol + O2 -> 4-methylbenzaldehyde + H2O2 [Whittaker 2001]; 4-nitrobenzyl alcohol + O2 -> 4-nitrobenzaldehyde + H2O2 [Whittaker 2001]; acetol + O2 -> pyruvaldehyde + H2O2 [Whittaker 2001]; benzyl alcohol + O2 -> benzaldehyde + H2O2 [Whittaker 2001]; 1-O-methyl-alpha-D-glucosylpyranoside + O2 -> 1-O-methyl-alpha-D-gluco-hexodialdose + H2O2 (very low activity) [Xu 2000]; 1-O-methyl-beta-D-galactosylpyranoside + O2 -> 1-O-methyl-beta-D-galacto-hexodialdose + H2O2 (48% higher activity compared to D-galactose) [Xu 2000]; 1-O-methyl-beta-D-glucosylpyranoside + O2 -> 1-O-methyl-beta-D-gluco-hexodialdose + H2O2 (very low activity) [Xu 2000]; benzene-1,2-diamine + O2 -> ? + H2O2 (very low activity) [Xu 2000]; galactose-4-SO3Na + O2 -> ? + H2O2 (very low activity) [Xu 2000]; galactose-6-SO3Na + O2 -> ? + H2O2 (very low activity) [Xu 2000]; L-glucose + O2 -> L-gluco-hexodialdose + H2O2 (very low activity) [Xu 2000]; 1-O-methyl-alpha-D-galactosylpyranoside + O2 -> 1-O-methyl-alpha-D-galacto-hexodialdose + H2O2 (very fast reaction) [Whittaker 1998]; 1-O-methyl-alpha-D-galactosylpyranoside + O2 -> 1-O-methyl-alpha-D-galacto-hexodialdose + H2O2 (less reactive than nitrophenyl alpha-galactosides) [Bretting 1987]; 1-O-methyl-beta-D-galactosylpyranoside + O2 -> 1-O-methyl-beta-D-galacto-hexodialdose + H2O2 (less reactive than nitrophenyl alpha-galactosides) [Bretting 1987]
Substrates and products in Hypomyces rosellus: D-Gal-beta-(1-3)-D-Gal-beta-(1-1)-L-Gro + O2 -> ? + H2O2 (low activity) [Bretting 1987]; D-Gal-beta-(1-3)-D-Gal-beta-(1-3)-D-Gal-(1-1)-L-Gro + O2 -> ? + H2O2 (low activity) [Bretting 1987]; D-Gal-beta-(1-3)-D-Gal-beta-(1-6)-D-Gal-beta-(1-1)-L-Gro + O2 -> ? + H2O2 (lower activity than with a reversed beta-1-6-linkage) [Bretting 1987]; D-Gal-beta-(1-3)-[D-Gal-beta-(1-6)]-D-Gal-beta-(1-1)-L-Gro + O2 -> ? + H2O2 (best oligosaccharide oxidized) [Bretting 1987]; D-Gal-beta-(1-6)-D-Gal-beta-(1-1)-L-Gro + O2 -> ? + H2O2 (faster oxidation than corresponding beta-1-3-linked components) [Bretting 1987]; D-Gal-beta-(1-6)-D-Gal-beta-(1-3)-D-Gal-beta-(1-1)-L-Gro + O2 -> ? + H2O2 (improved activity) [Bretting 1987]; galactan + O2 -> ? + H2O2 (derived from snail, Lymnea stagnalis galactan best substrate) [Bretting 1987]; o-nitrophenyl beta-D-galactoside + O2 -> 1-O-(o-nitrophenyl)-alpha-D-galactohexodialdose + H2O2 (ortho-isomer 3 times more potent than para- and meso-forms, 14% of the activity compared to D-galactose) [Bretting 1987]; p-nitrophenyl alpha-D-galactoside + O2 -> 1-O-(p-nitrophenyl)-alpha-D-galactohexodialdose + H2O2 (more reactive than p-nitrophenyl-beta-D-galactoside) [Bretting 1987]; p-nitrophenyl beta-D-galactoside + O2 -> 1-O-(p-nitrophenyl)-beta-D-galactohexodialdose + H2O2 (less reactive than p-nitrophenyl-alpha-D-galactoside) [Bretting 1987]; 1-O-methyl-beta-D-galactosylpyranoside + O2 -> 1-O-methyl-beta-D-galacto-hexodialdose + H2O2 (transfer of one electron to O2 in a transition state which is stabilized by a hydrogen bond from the Cu2+-OH2, a rate determining electron transfer that is catalyzed by partial proton transfer) [Driscoll 1987]; 1-O-methyl-beta-D-glucosylpyranoside + O2 -> 1-O-methyl-beta-D-gluco-hexodialdose + H2O2 [Driscoll 1987]; 1-O-methyl-alpha-D-galactosylpyranoside + O2 -> 1-O-methyl-alpha-D-galacto-hexodialdose + H2O2 [Mendoca 1987, Hamilton 1978]; allyl alcohol + O2 -> acrolein + H2O2 (only extracelluar enzyme, low activity) [Mendoca 1987]; beta-hydroxypyruvate + O2 -> 2,3-dioxopropionate + H2O2 (only extracellular enzyme, low activity) [Mendoca 1987]; glycerol + O2 -> (S)-glyceraldehyde + H2O2 (only extracelluar enzyme, low activity) [Mendoca 1987]; glycoaldehyde + O2 -> glyoxal + H2O2 (only extracellular enzyme, low activity) [Mendoca 1987]; o-nitrophenyl beta-D-galactoside + O2 -> 1-O-(o-nitrophenyl)-alpha-D-galactohexodialdose + H2O2 [Mendoca 1987]; galactogen + O2 -> ? + H2O2 (substrate from Helix pomatia, galactose oxidase acts upon a specific subterminal nonreducing D-galactosyl residue) [Goudsmit 1984]
Substrates and products in Hypomyces rosellus: 3-bromo-1,2-propanediol + O2 -> ? + H2O2 (product: S isomer) [Klibanov 1982]; 3-chloro-1,2-propanediol + O2 -> ? + H2O2 (only R isomer will have the correct orientation to react with the enzyme; product: S isomer) [Klibanov 1982]; glycerol + O2 -> (S)-glyceraldehyde + H2O2 (enzyme exhibits prochiral specificity) [Klibanov 1982]; 1-O-methyl-beta-D-galactosylpyranoside + O2 -> 1-O-methyl-beta-D-galacto-hexodialdose + H2O2 [Kwiatkowski 1977]; 1-O-methyl-beta-D-galactosylpyranoside + O2 -> 1-O-methyl-beta-D-galacto-hexodialdose + H2O2 (one or more tryptophan residues, the Cu(II) atom and the sugar substrate interact within the native enzyme) [Weiner 1977]; 1-O-methyl-alpha-D-galactosylpyranoside + O2 => 1-O-methyl-alpha-D-galacto-hexodialdose + H2O2 [Hamilton 1978]; D-galactopyranose + ferricyanide -> D-galacto-hexodialdose + ferrocyanide (ferricyanide poorly replaces O2 as electron acceptor) [Hamilton 1978]; 1-O-methyl-alpha-D-galactopyranoside + O2 -> 1-O-methyl-alpha-D-galacto-hexodialdose + H2O2 [Minasian 2004, Humphreys 2009]; 3-methoxybenzyl alcohol + O2 -> ? + H2O2 [Minasian 2004]; 4-methoxybenzyl alcohol + O2 -> ? + H2O2 [Minasian 2004]; 4-nitrobenzyl alcohol + O2 -> ? + H2O2 [Minasian 2004]; benzyl alcohol + O2 -> ? + H2O2 [Minasian 2004]; more than 95% selectivity for pro-S hydrogen abstraction [Minasian 2004]; D-galactose + O2 -> D-galacto-hexodialdose + H2O2 [Mazitsos 2002, Ikemoto 2014]; hexadecyl-(ethyleneglycol)13-D-galactose + O2 -> hexadecyl-(ethyleneglycol)13-D-galacto-hexodialdose + H2O2 [Kitano 2002]; hexadecyl-(ethyleneglycol)20-D-galactose + O2 -> hexadecyl-(ethyleneglycol)20-D-galacto-hexodialdose + H2O2 [Kitano 2002]; hexadecyl-(ethyleneglycol)6-D-galactose + O2 -> hexadecyl-(ethyleneglycol)6-D-galacto-hexodialdose + H2O2 [Kitano 2002]; hexadecyl-(ethyleneglycol)9-D-galactose + O2 -> hexadecyl-(ethyleneglycol)9-D-galacto-hexodialdose + H2O2 [Kitano 2002]; affinity of enzyme for amphiphiles with larger ethyleneglycol spacer is much larger than for free D-galactose and beta-D-galactopyranosides [Kitano 2002]; D-galactose + O2 the overall catalytic reaction can be split into two half-reactions, i.e. oxidative and reductive half-reactions; products: D-galacto-hexodialdose + H2O2 [Ikemoto 2014]
Cofactors in Hypomyces rosellus: pyrroloquinoline quinone (one pyrroquinoline covalently bound to one molecule, additional two-electron redox center) [Van der Meer 1989]; radical cofactor, the active site consists of two one-electron redox units involving residues Y495, H496, H581, Y272, and W290, a Cu2+ ion, and a crosslinked Y272-C228 radical cofactor, which together are responsible for the catalytic activity [Rokhsana 2006]; Cys-Tyr cofactor (the active-site Cu is coordinated by a unique cysteinylated tyrosine (Cys-Tyr) ligand that serves as a second redox-active cofactor. Post-translational biogenesis of Cys-Tyr is copper- and O2-dependent, resulting in a self-processing enzyme system. Mechanism of cofactor biogenesis in galactose oxidase, overview. The role of cysteinylation (as well asPi-stacking of an adjacent conserved Trp) is to stabilize the (Cys-Tyr)radical and allow its function as a redox cofactor at a more biologically accessible potential. In turnover the Cu/(Cys-Tyr) unit accomplishes 2e- redox by shuttling between CuI/(Cys-Tyr)- and CuII/(Cys-Tyr) radical states in a ping-pong type mechanism) [Cowley 2016]
Metals and ions in Hypomyces rosellus: Cu2+ [Whittaker 2001, Whittaker 1998, Ito 1994, Driscoll 1987, Mendoca 1987, Tressel 1982, Weiner 1977, Rokhsana 2008]; Cu2+ (0.4 mol copper per mol enzyme) [Xu 2000]; Cu2+ (1.2 mol per mol enzyme) [Baron 1994]; Cu2+ (copper site with a thioether bond linking Cys228 and Tyr272 in a stacking interaction with Trp290, stabilizes the protein free-radical species essential for catalysis) [Ito 1991]; Cu2+ (0.95 g-atom per 68000 g of protein) [Kwiatkowski 1977, Kosman 1974]; Cu3+ (first evidence of oxidation by the Cu(III) enzyme with concomitant formation of a Cu(I) enzyme) [Hamilton 1978]; Mn2+ (marked increase of actvitiy at micromolar concentrations) [Hamilton 1978]; Cu2+ (the active site consists of two one-electron redox units involving residues Y495, H496, H581, Y272, and W290, a Cu2+ ion, and a crosslinked Y272-C228 radical cofactor, which together are responsible for the catalytic activity) [Rokhsana 2006]; Cu2+ (essentially required, copper enzyme, removal of copper and free radicals inactivates the enzyme) [Kempner 2010]; the monomeric enzyme containing a mononuclear copper ionis coordinated with an unusually stable cysteinyl-tyrosine protein free radical, removal of copper and free radicals inactivates the enzyme [Kempner 2010]; copper (galactose oxidase is a copper-dependent enzyme that accomplishes 2e- substrate oxidation by pairing a single copper with an unusual cysteinylated tyrosine (Cys-Tyr) redox cofactor. The active site of GO contains only a single Cu . Post-translational biogenesis of Cys-Tyr is copper- and O2-dependent, resulting in a self-processing enzyme system. Cu(I) and Cu(II) enzyme states, Cu(I) active site modeling: on model uses the crystal structure of apo pre-processed GO (PDB ID 2VZ1) with Cu(I) manually added as the starting structure, while the other uses the crystal structure of processed Cu(II)-GO (PDB ID 1GOF) with the Cys-Tyr crosslink manually removed. In both cases, the model includes Cys228, Tyr272, Tyr495, His496 and His581 residues. Cu(I) activation mechanism, overview) [Cowley 2016]; Cu2+ metalloenzyme, copper catalytic centre of immobilzed enzyme, overview. The Cu ion is coordinated to two tyrosines (Tyr272 and Tyr495), two histidines (H496 and H581) and a solvent ligand (water), forming the inner coordination sphere (a type 2 centre) in the active site [Ikemoto 2014]
Activators (+) in Hypomyces rosellus: Coprimus cinereus peroxidase (13fold activation) [Xu 2000]; ferricyanide (conversion into active form) [Whittaker 1998]; ferricyanide (reactivation of auto-inactivated enzyme) [Dahodwala 1976]; chloroiridate (marked increase of activity) [Hamilton 1978]; EDTA (up to 7fold activation) [Hamilton 1978]; ferricyanide (marked activation at 1 mM) [Hamilton 1978]; superoxide (stimulation of O2 uptake) [Hamilton 1978]; K3[Fe(CN)6] [Ikemoto 2014]
Inhibitors (-) in Hypomyces rosellus: CN- (intracellular enzyme, 37% inhibition at 0.01 mM) [Mendoca 1987]; diethyldithiocarbamate (intracellular enzyme, 87% inhibition at 0.005 mM) [Mendoca 1987]; H2O2 (42% inhibition at 2 mM) [Mendoca 1987]; hydroxylamine (intracellular enzyme, 47% inhibition at 0.1 mM) [Mendoca 1987]; iodoacetamide (22% inhibition at 0.1 mM) [Mendoca 1987]; NaN3 (54% inhibition at 0.1 mM) [Mendoca 1987]; iodoacetamide (95% inactivation) [Kwiatkowski 1977]; iodoacetic acid (slight inactivation) [Kwiatkowski 1977]; N-bromosuccinimide (complete inactivation by oxidation of active center tryptophan) [Kwiatkowski 1977, Weiner 1977]; ferricyanide (inhibition at 0.001 mM, activation at 1 mM) [Hamilton 1978]; H2O2 (irreversible inactivation, only during active catalysis) [Hamilton 1978]; Superoxide dismutase (50% inhibition at 50 pM) [Hamilton 1978]; in both active and inactive forms, protein monomer integrity is lost with a single radiation interaction anywhere in the polypeptide, but enzymatic activity is more resistant, yielding target sizes considerably smaller than that of the monomer [Kempner 2010]
Ki in Hypomyces rosellus: 5.7 mM for iodoacetamide (pseudo-first-order kinetics, pH-independent) [Kwiatkowski 1977]
KM in Hypomyces rosellus: 77 mM for 1-O-methyl-alpha-D-galactopyranoside (substrate oxygen at saturated 1-O-methyl-alpha-D-galactopyranoside concentration, 2 H-atoms in position 6 are substituted by D-atoms) [Humphreys 2009]; 140 mM for 1-O-methyl-alpha-D-galactopyranoside (substrate 1-O-methyl-alpha-D-galactopyranoside at saturated O2 concentration) [Humphreys 2009]; 190 mM for 1-O-methyl-alpha-D-galactopyranoside (substrate 1-O-methyl-alpha-D-galactopyranoside at saturated O2 concentration, 2 H-atoms in position 6 are substituted by D-atoms) [Humphreys 2009]; 440 mM for 1-O-methyl-alpha-D-galactopyranoside (substrate oxygen at saturated 1-O-methyl-alpha-D-galactopyranoside concentration) [Humphreys 2009]
kcat in Hypomyces rosellus: 440 s-1 for D-galactose [Xu 2000]; 0.795 s-1 for D-galactose (mutant C228G) [Baron 1994]; 2.45 s-1 for D-galactose (mutant W290H) [Baron 1994]; 2.98 s-1 for D-galactose (native wild-type enzyme) [Baron 1994]; 3.42 s-1 for D-galactose (recombinant wild-type enzyme) [Baron 1994]; 325 s-1 for 1-O-methyl beta-D-galactopyranoside (Cu(II)-bound H2O is required in the protonated aquo state for catalysis and is responsible for the kinetic solvent isotope effect) [Driscoll 1987]; 650 s-1 for D-galactose [Tressel 1982, Tressel 1980]; 1440 s-1 for 1-O-methyl-beta-D-galactopyranoside [Kwiatkowski 1977]; 1180 s-1 for D-galactose [Kosman 1974]; 20 s-1 for 1-O-methyl-alpha-D-galactopyranoside [Hamilton 1978]; 49 s-1 for 1-O-methyl-alpha-D-galactopyranoside (substrate 1-O-methyl-alpha-D-galactopyranoside, 2 H-atoms in position 6 are substituted by D-atoms) [Humphreys 2009]; 1165 s-1 for 1-O-methyl-alpha-D-galactopyranoside (substrate 1-O-methyl-alpha-D-galactopyranoside) [Humphreys 2009]
Specific activity in Hypomyces rosellus: 0.035 µmol/min/mg (mutant C228G) [Baron 1994]; 0.54 µmol/min/mg (mutant W290H) [Baron 1994]; 1093 µmol/min/mg (recombinant wild-type enzyme) [Baron 1994]; 1120 µmol/min/mg (native wild-type enzyme) [Baron 1994]; 135 µmol/min/mg [Van der Meer 1989]; 116 µmol/min/mg (intracellular enzyme) [Mendoca 1987]; 166 µmol/min/mg [Tressel 1982, Tressel 1980]; 506 µmol/min/mg [Kosman 1974]; 468 µmol/min/mg [Hamilton 1978]; 2038 µmol/min/mg (25°C) [Mazitsos 2002]
Function in Hypomyces rosellus: the catalytically relevant, oxidized state of the active site of galactose oxidase is composed of antiferromagnetically coupled Cu(II) and a posttranslationally generated Tyr-Cys radical cofactor. The thioether bond of the Tyr-Cys cross-link affects the stability, the reduction potential, and the catalytic efficiency of the enzyme active site. Electronic and geometric structures of the metal center and the coordinated [Yยท-C] cofactor, computational modeling, overview. Significant difference in the spin density distribution of an isolated Tyr-Cys unit relative to its protein embedded form [Rokhsana 2012]; the structure of galactose oxidase must make its catalytic activity unusually robust, permitting the enzymatic properties to survive in molecules following cleavage of the polymer chain [Kempner 2010]; active site structure, analysis of crystal structure PDB ID 1GOF, overview. Molecular modeling of the pre-processed Cu(I)-galactose oxidase active site and biogenesis reaction coordinate [Cowley 2016]; physiological function (galactose oxidase catalyzes the 2e- oxidation of primary alcohols to aldehydes and the enzyme may also be capable of the subsequent slower 2e- oxidation to carboxylic acids. Each of these reactions is coupled to the 2e- reduction of O2 to H2O2. The native substrate of the enzyme is D-galactose, but a broad range of other sugar and aromatic alcohol substrates are also active, which has led to the proposal that the physiological role of GO is the generation of H2O2, perhaps as a defense against pathogenic organisms) [Cowley 2016]; enzyme active site structure analysis of immobilzed enzyme, overview. In the active site region, the Cu ion is coordinated to two tyrosines (Tyr272 and Tyr495), two histidines (H496 and H581), and a solvent ligand (water), forming the inner coordination sphere (a type 2 centre). Importantly, Tyr272 is covalently bonded to Cys228 via a thioether bond and its radical form (Tyrc272) serves as a catalytic cofactor (i.e. the second redox site). Trp290 stacks over the Cys228 side chain and plays an essential role in generating Tyrc272 radicals for maintaining the enzyme catalytic cycles. Three-dimensional structure analysis [Ikemoto 2014]
Localisation in Hypomyces rosellus: extracellular [Ito 1991, Kelleher 1988, Mendoca 1987, Avigad 1985, Tressel 1982, Tressel 1980, Kwiatkowski 1977, Weiner 1977, Kosman 1974, Hamilton 1978]; extracellular (broad specificity toward primary alcohols, especially toward the C-6 hydroxyl of galactopyranosides) [Mendonca 1988]; intracellular (intracellular enzyme possesses a more restricted substrate specificity than the extracellular form) [Mendonca 1988]; intracellular [Mendoca 1987]; extracellular (the enzyme is secreted) [Cowley 2016]; extracellular the enzyme is secreted [Ikemoto 2014]
Source tissue in Hypomyces rosellus: mycelium [Whittaker 1998, Baron 1994, Ito 1994, Ito 1991, Mendonca 1988, Kelleher 1988, Driscoll 1987, Mendoca 1987, Avigad 1985, Goudsmit 1984, Tressel 1982, Tressel 1980, Kwiatkowski 1977, Weiner 1977, Dahodwala 1976, Kosman 1974, Hamilton 1978]; commercial preparation [Kempner 2010, Yin 2020]; commercial preparation lyophilzed powder [Ikemoto 2014]
Post-translational modification in Hypomyces rosellus: glycoprotein (intracellular form highly glycosylated, extracellular form less glycosylated) [Mendonca 1988, Mendoca 1987]; glycoprotein (1% neutral sugar content per weight) [Kosman 1974]; proteolytic modification (to form mature active enzyme, the expressed pre-processed protein undergoes a series of post-translational modifications to remove leader peptides, and, most importantly, crosslink cysteine with tyrosine to form the Cys-Tyr cofactor) [Cowley 2016]
Variants in Hypomyces rosellus: C228G (analysis from X-ray structure) [Baron 1994]; W290H (analysis from X-ray structure) [Baron 1994]; Y272F (not capable of binding copper) [Baron 1994]; C228G (the oxidized C228G mutant shows a higher reduction potential than the wild-type enzyme) [Rokhsana 2012]; the enzyme is immobilized in a nanoscale chemical environment provided by mesoporous silicas (MPS). Two types of MPS, i.e. SBA-15 and MCF, are synthesized and used to accommodate GAOX. SBA-15-ROD are rod-shaped particles with periodically ordered nanopores (9.5 nm), while MCF has a mesocellular foam-like structure with randomly distributed pores (23 nm) interconnected by smaller windows (8.8 nm). GAOX is non-covalently bound to SBA-15-ROD, while it is covalently immobilized on MCF. Relatively high loadings in the range of 50-60 mg/g are achieved. The catalytic kinetics is reduced, mainly attributed to the diffusion limitation of substrate and product in the nanoscale channels. The apparent KM of the enzyme is largely unchanged upon immobilization, while the turnover number (kcat) is slightly reduced. The overall catalytic efficiency, represented by the ratio of kcat/KM, is retained around 70% and 60% for SBA-15 and MCF immobilization, respectively. The thermal resistance is enhanced up to 60°C, but with no further enhancement above 60°C. Three-dimensional structure analysis of immobilzed enzyme, overview [Ikemoto 2014]
Subunits in Hypomyces rosellus: x * 66000, SDS-PAGE [Xu 2000]; monomer (1 * 65000, SDS-PAGE) [Baron 1994]; x * 68000, SDS-PAGE [Kelleher 1988]; monomer (1 * 72000, SDS-PAGE, intracellular form) [Mendoca 1987]; x * 64000, SDS-PAGE [Avigad 1985]; monomer [Tressel 1982]; monomer (1 * 68000, SDS-PAGE, sedimentation equilibrium in 7 M guanidine-HCl and 2-mercaptoethanol) [Kosman 1974]; the active site structure consists of two one-electron redox units involving residues Y495, H496, H581, Y272, and W290, a Cu2+ ion, and a crosslinked Y272-C228 radical cofactor, overview [Rokhsana 2006]; monomer (1 * 68000, SDS-PAGE) [Kempner 2010]; monomer 1 * 68000, SDS-PAGE [Ikemoto 2014]; More three-dimensional structure analysis [Ikemoto 2014]
Molecular weight in Hypomyces rosellus: 65000 Da (SDS-PAGE) [Whittaker 2001]; 66000 Da (x * 66000, SDS-PAGE) [Xu 2000]; 65000 Da (1 * 65000, SDS-PAGE) [Baron 1994]; 68000 Da (x * 68000, SDS-PAGE) [Kelleher 1988]; 72000 Da (gel filtration, intracellular form) [Mendoca 1987]; 64000 Da (x * 64000, SDS-PAGE) [Avigad 1985]; 68000 Da (native activity staining) [Tressel 1982]; 68000 Da (gel filtration, sedimentation equilibrium analysis) [Kosman 1974]; 68000 Da (1 * 68000, SDS-PAGE) [Kempner 2010]

References:
[Whittaker 2001] Whittaker, M.M.; Whittaker, J.W. Catalytic reaction profile for alcohol oxidation by galactose oxidase (2001), Biochemistry, 40, 7140-7148.
[Xu 2000] Xu, F.; Golightly, E.J.; Schneider, P.; Berka, R.M.; Brown, K.M.; Johnstone, J.A.; Baker, D.H.; Fuglsang, C.C.; Brown, S.H.; Svendsen, A.; Klotz, A.V. Expression and characterization of a recombinant Fusarium spp. galactose oxidase (2000), Appl. Biochem. Biotechnol., 88, 2332.
[Whittaker 1998] Whittaker, M.M.; Ballou, D.P.; Whittaker, J.W. Kinetic isotope effects as probes of the mechanism of galactose oxidase (1998), Biochemistry, 37, 8426-8436.
[Baron 1994] Baron, A.J.; Stevens, C.; Wilmot, C.; Seneviratne, K.D.; Blakeley, V.; Dooley, D.M.; Phillips, S.E.V.; Knowles, P.F.; McPherson, M.J. Structure and mechanism of galactose oxidase. The free radical site (1994), J. Biol. Chem., 269, 25095-25105.
[Ito 1994] Ito, N.; Phillips, S.E.V.; Ydav, K.D.S.; Knowles, P.F. Crystal structure of a free radical enzyme, galactose oxidase (1994), J. Mol. Biol., 238, 794-814.
[Ito 1991] Ito, N.; Phillips, S.E.V.; Stevens, C.; Ogel, Z.B.; McPherson, M.J.; Keen, J.N.; Yadav, K.D.S.; Knowles, P.F. Novel thioether bond revealed by a 1.7 A crystal structure of galactose oxidase (1991), Nature, 350, 87-90.
[Van der Meer 1989] Van der Meer, R.A.; Jongejan, J.A.; Duine, J.A. Pyrroquinoline quinone as cofactor in galactose oxidase (EC 1.1.3.9) (1989), J. Biol. Chem., 264, 7792-7794.
[Lampio 1988] Lampio, A.; Siissalo, I.; Gahmberg, C.G. Oxidation of glycolipids in liposomes by galactose oxidase (1988), Eur. J. Biochem., 178, 87-91.
[Mendonca 1988] Mendonca, M.H.; Zancan, G.T. Role of carbohydrate content on the properties of galactose oxidase from Dactylium dendroides (1988), Arch. Biochem. Biophys., 266, 427-434.
[Kelleher 1988] Kelleher, F.M.; Dubbs, S.B.; Bhavanandan, V.P. Purification of galactose oxidase from Dactylium dendroides by affinity chromatography on melibiose-polyacrylamide (1988), Arch. Biochem. Biophys., 263, 349-354.
[Bretting 1987] Bretting, H.; Jacobs, G. The reactivity of galactose oxidase with snail galactans, galactosides and D-galactose-composed oligosaccharides (1987), Biochim. Biophys. Acta, 913, 342-348.
[Driscoll 1987] Driscoll, J.J.; Kosman, D.J. Solvent and solvent proton dependent steps in the galactose oxidase reaction (1987), Biochemistry, 26, 3429-3436.
[Mendoca 1987] Mendoca, M.H.; Zancan, G.T. Purification and characterization of intracellular galactose oxidase from Dactylium dendroides (1987), Arch. Biochem. Biophys., 252, 507-514.
[Kelleher 1986] Kelleher, F.M.; Bhavanandan, V.P. Re-examination of the products of the action of galactose oxidase. Evidence for the conversion of raffinose to 6''-carboxyraffinose (1986), J. Biol. Chem., 261, 11045-11048.
[Avigad 1985] Avigad, G. Oxidation rates of some desialylated glycoproteins by galactose oxidase (1985), Arch. Biochem. Biophys., 239, 531-537.
[Goudsmit 1984] Goudsmit, E.M.; Matsuura, F.; Blake, D.A. Substrate specificity of D-galactose oxidase (1984), J. Biol. Chem., 259, 2875-2878.
[Tressel 1982] Tressel, P.S.; Kosman, D.J. Galactose oxidase from Dactylium dendroides (1982), Methods Enzymol., 89, 163-171.
[Klibanov 1982] Klibanov, A.M.; Alberti, B.N.; Marletta, M.A. Stereospecific oxidation of aliphatic alcohols catalyzed by galactose oxidase (1982), Biochem. Biophys. Res. Commun., 108, 804-808.
[Gathmann 1981] Gathmann, W.D.; Aminoff, D. Steric factors involved in the action of glycosidases and galactose oxidase (1981), Biochem. Biophys. Res. Commun., 103, 68-76.
[Tressel 1980] Tressel, P.; Kosman, D.J. A simplified purification procedure for galactose oxidase (1980), Anal. Biochem., 105, 150-153.
[Kwiatkowski 1977] Kwiatkowski, L.D.; Siconolfi, L.; Weiner, R.E.; Giordano, R.S.; Bereman, R.D.; Ettinger, M.J.; Kosman, D.J. Histidine as an essential residue in the active site of the copper enzyme galactose oxidase (1977), Arch. Biochem. Biophys., 182, 712-722.
[Weiner 1977] Weiner, R.E.; Ettinger, M.J.; Kosman, D.J. Fluorescence properties of the copper enzyme galactose oxidase and its tryptophan-modified derivates (1977), Biochemistry, 16, 1602-1606.
[Dahodwala 1976] Dahodwala, S.K.; Weibel, M.K.; Humphrey, A.E. Galactose oxidase: Applications of the covalently immobilized enzyme in a packed bed configuration (1976), Biotechnol. Bioeng., 18, 1679-1694.
[Kosman 1974] Kosman, D.J.; Ettinger, M.J.; Weiner, R.E.; Massaro, E.J. The molecular properties of the copper enzyme galactose oxidase (1974), Arch. Biochem. Biophys., 165, 456-467.
[Hamilton 1978] Hamilton, G.A.; Adolf, P.K.; de Jersey, J.; DuBois, G.C.; Dyrkacz, G.R.; Libby, R.D. Trivalent copper, superoxide, and galactose oxidase (1978), J. Am. Chem. Soc., 100, 1899-1912.
[Minasian 2004] Minasian, S.G.; Whittaker, M.M.; Whittaker, J.W. Stereoselective hydrogen abstraction by galactose oxidase (2004), Biochemistry, 43, 13683-13693.
[Mazitsos 2002] Mazitsos, C.F.; Rigden, D.J.; Tsoungas, P.G.; Clonis, Y.D. Galactosyl-biomimetic dye-ligands for the purification of Dactylium dendroides galactose oxidase (2002), J. Chromatogr. A, 954, 137-150.
[Kitano 2002] Kitano, H.; Ishino, Y.; Al-Arifi, A.H. Catalytic effects of galactose oxidase on micelle-forming galactolipids (2002), J. Colloid Interface Sci., 255, 260-264.
[Gasparotto 2006] Gasparotto, E.P.; Abrao, S.C.; Inagaki, S.Y.; Tessmann, D.J.; Kemmelmeier, C.; Tessmann, I.P. Production and characterization of galactose oxidase produced by four isolates of Fusarium graminearum (2006), Braz. Arch. Biol. Technol., 49, 557-564.
[Rokhsana 2006] Rokhsana, D.; Dooley, D.M.; Szilagyi, R.K. Structure of the oxidized active site of galactose oxidase from realistic in silico models (2006), J. Am. Chem. Soc., 128, 15550-15551.
[Namdjou 2007] Namdjou, D.; Sauerzapfe, B.; Schmiedel, J.; Draeger, G.; Bernatchez, S.; Wakarchuk, W.W.; Elling, L. Combination of UDP-Glc(NAc) 4'-epimerase and galactose oxidase in a one-pot synthesis of biotinylated nucleotide sugars (2007), Adv. Synth. Catal., 349, 314-318.
[Kondakova 2007] Kondakova, L.; Yanishpolskii, V.; Tertykh, V.; Buglova, T. Galactose oxidase immobilized on silica in an analytical determination of galactose-containing carbohydrates (2007), Anal. Sci., 23, 97-101.
[Rogers 2008] Rogers, M.S.; Hurtado-Guerrero, R.; Firbank, S.J.; Halcrow, M.A.; Dooley, D.M.; Phillips, S.E.; Knowles, P.F.; McPherson, M.J. Cross-link formation of the cysteine 228-tyrosine 272 catalytic cofactor of galactose oxidase does not require dioxygen (2008), Biochemistry, 47, 10428-10439.
[Abad 2009] Abad, J.M.; Gass, M.; Bleloch, A.; Schiffrin, D.J. Direct electron transfer to a metalloenzyme redox center coordinated to a monolayer-protected cluster (2009), J. Am. Chem. Soc., 131, 10229-10236.
[Humphreys 2009] Humphreys, K.J.; Mirica, L.M.; Wang, Y.; Klinman, J.P. Galactose oxidase as a model for reactivity at a copper superoxide center (2009), J. Am. Chem. Soc., 131, 4657-4663.
[Rokhsana 2008] Rokhsana, D.; Dooley, D.; Szilagyi, R. Systematic development of computational models for the catalytic site in galactose oxidase: Impact of outer-sphere residues on the geometric and electronic structures (2008), J. Biol. Inorg. Chem., 13, 371-383.
[Rokhsana 2012] Rokhsana, D.; Howells, A.E.; Dooley, D.M.; Szilagyi, R.K. Role of the Tyr-Cys cross-link to the active site properties of galactose oxidase (2012), Inorg. Chem., 51, 3513-3524.
[Kempner 2010] Kempner, E.; Whittaker, J.; Miller, J. Radiation inactivation of galactose oxidase, a monomeric enzyme with a stable free radical (2010), Protein Sci., 19, 236-241.
[Mollerup 2016] Mollerup, F.; Parikka, K.; Vuong, T.V.; Tenkanen, M.; Master, E. Influence of a family 29 carbohydrate binding module on the activity of galactose oxidase from Fusarium graminearum (2016), Biochim. Biophys. Acta, 1860, 354-362 .
[Cowley 2016] Cowley, R.E.; Cirera, J.; Qayyum, M.F.; Rokhsana, D.; Hedman, B.; Hodgson, K.O.; Dooley, D.M.; Solomon, E.I. Structure of the reduced copper active site in preprocessed galactose oxidase ligand tuning for one-electron O2 activation in cofactor biogenesis (2016), J. Am. Chem. Soc., 138, 13219-13229 .
[Parikka 2015] Parikka, K.; Master, E.; Tenkanen, M. Oxidation with galactose oxidase multifunctional enzymatic catalysis (2015), J. Mol. Catal. B, 120, 47-59 .
[Yin 2015] Yin, D.T.; Urresti, S.; Lafond, M.; Johnston, E.M.; Derikvand, F.; Ciano, L.; Berrin, J.G.; Henrissat, B.; Walton, P.H.; Davies, G.J.; Brumer, H. Structure-function characterization reveals new catalytic diversity in the galactose oxidase and glyoxal oxidase family (2015), Nat. Commun., 6, 10197 .
[Ikemoto 2014] Ikemoto, H.; Mossin, S.; Ulstrup, J.; Chi, Q. Probing structural and catalytic characteristics of galactose oxidase confined in nanoscale chemical environments (2014), RSC Adv., 4, 21939-21950 .
[Mattey 2019] Mattey, A.; Birmingham, W.; Both, P.; Kress, N.; Huang, K.; Van Munster, J.; Bulmer, G.; Parmeggiani, F.; Voglmeir, J.; Martinez, J.; Turner, N.; Flitsch, S. Selective oxidation of N-glycolylneuraminic acid using an engineered galactose oxidase variant (2019), ACS Catal., 9, 8208-8212 .
[Yin 2020] Yin, Z.; Zhi, J. A photoelectrochemical biosensor based on the direct electron transfer to galactose oxidase (2020), J. Photochem. Photobiol. A, 397, 112560 .
[Johnson 2021] Johnson, H.C.; Zhang, S.; Fryszkowska, A.; Ruccolo, S.; Robaire, S.A.; Klapars, A.; Patel, N.R.; Whittaker, A.M.; Huffman, M.A.; Strotman, N.A. Biocatalytic oxidation of alcohols using galactose oxidase and a manganese(III) activator for the synthesis of islatravir (2021), Org. Biomol. Chem., 19, 1620-1625 .